Possible Homo sapiens genes, matched automatically to the figure's text: CYP2C8, CYP2C9, CYP2J2, CYP4F12, CYP4F3, CYP4F2

Caption: A lipidomic view of prostaglandin H2(PGH2), anandamide (AEA), arachidonic acid (AA), docosahexaenoic acid (DHA) and leukotriene B4 metabolism by functionally distinct, membrane-bound CYPs. The CYPs are organized into classes based on their primary metabolism pathway and are shown as colored ovals. The substrates of each reaction are shown on the left-hand side of the enzyme, while the products are shown to the right of the enzyme. (A) The prostanoid- and thromboxane-producing CYPs include CYP5A1 and CYP8A1. While CYP5A1 catalyzes the conversion of PGH2 to Thromboxane A2 (TXA2), a potent vasoconstrictor, CYP8A1 produces PGI2-the opposing vasodilatory metabolite. (B) CYP2C8, CYP2C9, andCYP2J2 display epoxygenase activity and can metabolize AA, DHA, and the endocannabinoid AEA to bioactive metabolites in a regioselective and enantioselective manner. (C) The CYP4F class consisting of CYP4F12, CYP4F2 and CYP4F3. In particular, they catalyze hydroxylation reactions to produce the hydroxyeicosatetraenoic acids (HETEs) and hydroxylated leukotriene metabolites, such as leukotriene B4. Although hydroxylation is the primary metabolic pathway for the CYP4F class, they have been shown to metabolize polyunsaturated fatty acids such as AA.
Paper: CYP2J2 Molecular Recognition: A New Axis for Therapeutic Design. Aditi Das, et al. Pharmacol Ther. ;215:107601-107601. PMC7773148, F1
Pathway figure: Fatty acid and endocannabinoid metabolism by cytochrome P450 classes
